Signed pathway graph from Reactome. Organism: Homo sapiens.

ATP activates or gives rise to (+) CCT/TriC(ATP)-associated actin; ADP
CCT/TriC (ADP) associated actin activates or gives rise to (+) CCT/TriC(ATP)-associated actin; ADP
ACTB is released or formed from CCT/TriC(ATP)-associated actin
CCT/TriC(ADP) is a complex of CCT/TriC(ATP)-associated actin
phosphate is released or formed from CCT/TriC(ATP)-associated actin

Genes (1): ACTB

Pathway: Folding of actin by CCT/TriC